MNXR177427: isoflavonoid 7-O-beta-apiosyl-glucoside beta-glucosidase

Reaction: beta-D-apiofuranosyl-(1->6)-D-glucose + 7-hydroxyisoflavones = dalnigrein 7-O-beta-D-apiofuranosyl-(1-6)-beta-D-glucopyranoside + H2O
Not balanced or not checked.
Compounds:
- beta-D-apiofuranosyl-(1->6)-D-glucose (MNXM1106905; metacycM:CPD-9004), C11H20O10, charge 0, SMILES OC[C@@]1(O)CO[C@@H](OC[C@H]2O[C@@H](O)[C@H](O)[C@@H](O)[C@@H]2O)[C@@H]1O
- 7-hydroxyisoflavones (MNXM734635; seedM:cpd22209), C15H4O3*8, charge 0, SMILES [*]C1=CC(C2C(=O)C3=C([*])C([*])=C(O)C([*])=C3OC2[*])=C([*])C([*])=C1[*]
- dalnigrein 7-O-beta-D-apiofuranosyl-(1-6)-beta-D-glucopyranoside (MNXM8516; metacycM:CPD-9695), C30H36O16, charge 0, SMILES COC1=CC(OC)=C(C2=COC3=C(C=C(OC)C(O[C@@H]4O[C@@H](CO[C@@H]5OC[C@](O)(CO)[C@H]5O)[C@@H](O)[C@H](O)[C@H]4O)=C3)C2=O)C=C1OC
- H2O (WATER; mnx:WATER), H2O, charge 0, SMILES [H]O[H]
EC numbers: 3.2.1.161 (beta-apiosyl-beta-glucosidase)

The same reaction in each source database:
- ModelSEED rxn25401 (isoflavonoid 7-O-beta-apiosyl-glucoside beta-glucosidase; 7-[beta-D-apiofuranosyl-(1->6)-beta-D-glucopyranosyloxy]isoflavonoid beta-D-apiofuranosyl-(1->6)-D-glucohydrolase; RXN-9156.c; beta-apiosyl-beta-glucosidase; furcatin hydrolase; isoflavonoid-7-O-beta[D-apiosyl-(1->6)-beta-D-glucoside] disaccharidase): H2O + 7-beta-D-apiofuranosyl-(1->6)-beta-D-glucopyranosyloxy) isoflavonoid = 7-hydroxyisoflavones + beta-D-apiofuranosyl-(1->6)-D-glucose
